MNXR193292: 3-oxoacyl-[acyl-carrier-protein] reductase

Reaction: a (3R)-3-hydroxy-5-methylhexanoyl-[acp] (MNXM1133907) + NADP(+) (MNXM5) = a 5-methyl-3-oxohexanoyl-[acp] (MNXM1133908) + H(+) (MNXM1) + NADPH (MNXM738702)
Mass and charge balanced.
EC numbers: 1.1.1.100 (3-oxoacyl-[acyl-carrier-protein] reductase)

The same reaction in each source database:
- MetaCyc RXN-21645: a (3R)-3-hydroxy-5-methylhexanoyl-[acp] + NADP+ <= a 5-methyl-3-oxohexanoyl-[acp] + NADPH + H+
